Automatic matches of the figure's words to Homo sapiens gene names (unchecked): MTG1, KCNK1, TNC, TNN, TNR, TNXB, TH, CRISP1, RERE, MANF, ARFRP1

Caption: Schematic diagram of riboflavin biosynthesis pathway. ArP = 5-amino-6-ribitylamino-2,4(1H,3H)-pyrimidinedione; DARPP = 2,5-diamino-6-ribosylamino-4(3H)-pyrimidinone 50-phosphate; DHBP = 3,4-dihydroxybutanone 4-phosphate; DrL = 6,7-dimethyl-8-ribityllumazine; GTP = purine guanosine triphosphate; RF = riboflavin; Ru5P = ribulose-5-phosphate
Paper: Microbial Pigments: Major Groups and Industrial Applications. João Vitor de Oliveira Barreto, et al. Microorganisms. 2023 Dec;11(12). PMC10745774, F4
Pathway figure: Riboflavin biosynthesis pathway
